Reaction: 12-epi-hapalindole C + 2-oxoglutarate + H(+) + O2 + chloride = 12-epi-hapalindole E + CO2 + succinate + H2O
Mass and charge balanced.
Compounds:
- 12-epi-hapalindole C (MNXM1100599; seedM:cpd33172), C21H25N2, charge 1, SMILES C#[N+][C@@H]1[C@H](C2=CNC3=CC=CC=C32)[C@@H](C(=C)C)CC[C@@]1(C)C=C
- 2-oxoglutarate (MNXM1368744; chebi:16810), C5H4O5, charge -2, SMILES O=C([O-])CCC(=O)C(=O)[O-]
- H(+) (MNXM1; mnx:PROTON), H, charge 1, SMILES [H+]
- O2 (MNXM735438; chebi:15379), O2, charge 0, SMILES O=O
- chloride (MNXM735978; chebi:17996), Cl, charge -1, SMILES [Cl-]
- 12-epi-hapalindole E (MNXM1100664; seedM:cpd33631), C21H24ClN2, charge 1, SMILES C#[N+][C@@H]1[C@H](C2=CNC3=CC=CC=C32)[C@@H](C(=C)C)C[C@@H](Cl)[C@@]1(C)C=C
- CO2 (MNXM13; chebi:16526), CO2, charge 0, SMILES O=C=O
- succinate (MNXM25; chebi:30031), C4H4O4, charge -2, SMILES O=C([O-])CCC(=O)[O-]
- H2O (WATER; mnx:WATER), H2O, charge 0, SMILES [H]O[H]

The same reaction in each source database:
- ModelSEED: O2 + 2-Oxoglutarate + H+ + Cl- + 12-epi-hapalindole C = H2O + CO2 + Succinate + 12-epi-hapalindole E

Names: hapalindole-type alkaloid chlorinase
EC numbers: 1.14.20.14 (hapalindole-type alkaloid chlorinase)
Source identifiers: ModelSEED rxn41131
MetaNetX MNXR183874
